The Bis/Tris-thiourea Tripodal-based Chloride Carrier (TUT-CC) Family (TC 2.B.15)
============================================================

Transporter Classification Database family. Class 2: Electrochemical Potential-driven Transporters; subclass 2.B: Nonribosomally synthesized porters.

The interaction of six tripodal synthetic chloride transmembrane transporters with a phosphatidyl choline (POPC) bilayer has been investigated by means of molecular dynamics simulations using the general Amber force field (GAFF) for the transporters and the LIPID11 force field for the phospholipids (Marques et al. 2014). These transporters are structurally simple molecules based on the tris(2-aminoethyl)amine scaffold, containing three thiourea binding units coupled with three n-butyl, phenyl, fluorophenyl, pentafluorophenyl, trifluoromethylphenyl, or bis(trifluoromethyl)phenyl substituents. The passive diffusion of Cl- was evaluated with the complexes initially positioned either in the water phase or inside the bilayer. In the first scenario, the chloride was released in the water solution before the synthetic molecules achieved the water-lipid interface and permeated the membrane. In the latter one, only when the chloride complex reached the interface was the anion released into the water phase, with the transporter losing the initial ggg tripodal shape. Independently of the transporter used in the membrane system, the bilayer structure was preserved, and the synthetic molecules interacted with the POPC molecules at the phosphate headgroup level via N-HO hydrogen bonds. Overall, the molecular dynamics simulations indicated that the small tripodal molecules in this series have a low impact on the bilayer and are able to diffuse with chloride inside the lipid environment. Indeed, these are essential conditions for these molecules to promote transmembrane transport as anion carriers, in agreement with experimental efflux data (Marques et al. 2014).

Steroid-based cholapod anion carriers can bind anions (Cl- and NO3-) and carry them through the membrane. Activity is enhanced by placing electron withdrawing groups in the aromatic urea substituents, and by converting urea to thiourea (Valkenier and Davis 2013). Bis-thiourea derivatives have been prepared and tested for Cl-/NO3- exchange in 1-palmitoyl-2-oleoylphosphatidylcholine/cholesterol large unilamellar vesicles (LUVs). The bis-thioureas are typically >10 times more effective than the corresponding ureas. The highest activity was shown by decalin 9, which features N-(3,5-bis(trifluoromethyl)phenyl)thioureido and octyl ester substituents (Valkenier et al. 2014). A single molecule of transporter 9 in a 200 nm vesicle promoted Cl-/NO3- exchange with a half-life of 45 s and an absolute rate of 850 chloride anions per second.

When compared with non-fluorinated analogues, fluorinated compounds demonstrate a different mechanism of membrane transport because the free transporter cannot diffuse through the membrane (Spooner et al. 2019). As a result, in H+/Cl- cotransport assays, fluorinated transporters require the presence of oleic acid to form anionic oleate complexes for recycling of the transporter, whereas non-fluorinated analogues readily diffuse through the membrane as free transporters and show synergistic transport with the proton transporter gramicidin. Molecular dynamics simulations revealed markedly stronger transporter-lipid interactions for fluorinated compounds compared with non-fluorinated analogues and hence, higher energy barriers for fluorinated compounds to cross the membrane as free transporters. With use of appropriate proton transporters to ensure measurement of the correct rate-limiting steps, the transport rates determined in synthetic vesicle assays show excellent agreement with the anion transport rates determined in cell-based assays (Spooner et al. 2019).